Reaction: 2 L-alanine (MNXM1105732) + 3 ATP (MNXM3) + N-acetyl-demethyl-L-phosphinothricin (MNXM4699) + H2O (WATER) = 3 diphosphate (MNXM11) + H(+) (MNXM1) + N-Acetyldemethylphosphinothricin tripeptide (MNXM5835) + 3 AMP (MNXM728294)
Mass and charge balanced.
Compounds:
- L-alanine (MNXM1105732; chebi:57972), C3H7NO2, charge 0, SMILES C[C@H]([NH3+])C(=O)[O-]
- ATP (MNXM3; chebi:30616), C10H12N5O13P3, charge -4, SMILES NC1=NC=NC2=C1N=CN2[C@@H]1O[C@H](COP(=O)([O-])OP(=O)([O-])OP(=O)([O-])[O-])[C@@H](O)[C@H]1O
- N-acetyl-demethyl-L-phosphinothricin (MNXM4699; chebi:86401), C6H10NO5P, charge -2, SMILES CC(=O)N[C@@H](CC[PH](=O)[O-])C(=O)[O-]
- H2O (WATER; mnx:WATER), H2O, charge 0, SMILES [H]O[H]
- diphosphate (MNXM11; chebi:33019), HO7P2, charge -3, SMILES [H]OP(=O)([O-])OP(=O)([O-])[O-]
- H(+) (MNXM1; mnx:PROTON), H, charge 1, SMILES [H+]
- N-Acetyldemethylphosphinothricin tripeptide (MNXM5835; chebi:81406), C12H22N3O7P, charge 0, SMILES CC(=O)N[C@@H](CC[PH](=O)O)C(=O)N[C@@H](C)C(=O)N[C@@H](C)C(=O)O
- AMP (MNXM728294; chebi:456215), C10H12N5O7P, charge -2, SMILES NC1=NC=NC2=C1N=CN2[C@@H]1O[C@H](COP(=O)([O-])[O-])[C@@H](O)[C@H]1O

The same reaction in each source database:
- KEGG: N-Acetyldemethylphosphinothricin + 2 L-Alanine + 3 ATP + H2O <=> N-Acetyldemethylphosphinothricin tripeptide + 3 AMP + 3 Diphosphate
- ModelSEED: H2O + 3 ATP + 2 L-Alanine + N-Adpt = 3 PPi + 3 AMP + 6 H+ + N-Acetyldemethylphosphinothricin tripeptide

Names: N-acetyldemethylphosphinothricin:L-alanine:L-alanine ligase (AMP-forming); N-acetyldemethylphosphinothricin:L-alanine:L-alanine ligase(AMP-forming); R08872

Source identifiers: KEGG R08872, ModelSEED rxn13979
MetaNetX MNXR112364
